Hemicholinium 3
organism not stated, Comparative Toxicogenomics Database, MeSH D006426

Hemicholinium 3 binds to protein:
- SLC5A7 (PMID 21633116)
